Butalbital (USP/INN)
KEGG drug D03182
Also called: Sandoptal (TN)

[Properties]
Formula: C11H16N2O3
Exact mass: 224.1161
Mol weight: 224.26

[Efficacy]
Sedative-hypnotic

[Interactions]
DDI search

[Class]
Neuropsychiatric agent
DG01837  Barbiturate sedative-hypnotics

[Classification]
Drug groups > Neuropsychiatric agent > DG01837  Barbiturate sedative-hypnotics
Narcotics and psychotropics in Japan [br08308.html] > Psychotropics by Cabinet order Article 3 (78 substances)

[Comment]
Barbiturates
Product (mixture): D11561<US> D11850<US> D11851<US> D11859<US> D11860<US>

[Cross-references]
CAS: 77-26-9
PubChem: 17397336
LigandBox: D03182
NIKKAJI: J4.555A
